SynGO synapse annotation of RAP1A
Organism: Homo sapiens
Type: Gene Ontology causal activity model
Rationale: Authors use rat hippocampal slices to investigate the molecular signaling underlying postsynaptic plasticity. They performed electrophysiological recordings in the CA1 hippocampal region and found that overexpression of a constitutively active form of Ras, as well as CaMKII, leaded to a potentiation of the AMPAR-mediated transmission. In both cases, application of the MEK blocker PD98059, prevented the effect. By using electrophysiologically tagged receptors, authors showed that such potentiation is due to the delivery of AMPA receptors to synapses, which was prevented by the MEK inhibitor. Finally, authors showed that activation of Ras is required for LTP induction, a process that was also prevented by the use of the MEK inhibitor. Altogether the data suggests the involvement of MEK in AMPAR delivery required for LTP induction. 17/11/2017 Pim - I have trouble to understand the precise site of action that the authors claim for MEK. They measure the amount of AMPARs in the PSD after LTP induction which would justify the term 'regulation of neurotransmitter receptor localization to postsynaptic specialization membrane (GO:0098696)'. However, this term is implemented for proteins that are shown to regulate the anchoring of NTRs. The increased number of AMPARs described in this paper may very well be the increased insertion of the receptors into the plasma membrane (more NTRs) and unchanged anchoring properties of the PSD. I propose to annotate to the more high-level term. - Final judgement: the term 'regulation of neurotransmitter receptor localization to postsynaptic specialization membrane (GO:0098696)' is no longer reserved for representing modified clustering properties of the PSD (https://github.com/geneontology/synapse/issues/95). This term was selected for these data.. Experimental description: There is not specific information in the M&M section or text, but in the M&M - Electrophysiology section it is written "Constructs were expressed in CA1 neurons in rat hippocampal slices". 6/12/2017 Pim - The gene paralog of Rap1 was not stated in the paper. Personal communication with the provider of the plasmids (Linda van Aelst [[e-mail address]]) mentioned the protein is Rap1A; "Dear Pim, I am pretty sure it is RAP1A. Best Linda" - Species of over-expressed H-ras (dn and ca) is not stated in the paper. Personal communication with the authors (Malinow, Roberto [[e-mail address]]) learned that these were human cDNA's: "Hi Pim, I just got a note from Linda indicating that these were human constructs; but they are highly conserved with rodents. R"

Annotated activities:
1. activity of RAP1A [over expression analysis, patch-clamp recording: PMID 12202034]
   part of: regulation of neurotransmitter receptor localization to postsynaptic specialization membrane (occurs in glutamatergic synapse (part of hippocampal formation)) [PMID 12202034]

Gene products: RAP1A